The TrtraBenzylPhosphonium Mitochondrial-targeting Artificial Anion Channel (TBP-AAC) Family (TC 1.D.336)

Transporter Classification Database family. Class 1: Channels/Pores; subclass 1.D: Non-Ribosomally Synthesized Channels.

The TrtraBenzylPhosphonium Mitochondrial-targeting Artificial Anion Channel (TBP-AAC) Family Artificial ion channels with specific organelle-targeting capabilities were not known, but Gou et al. 2025 reported the first-in-class mitochondria-targeting anion channels derived from a structurally simple tetrabenzylphosphonium framework. This is in contrast to its phenyl-based counterpart, which lacks anion transport activity. Structural and computational analyses underscored the critical role of the methylene (CH2) linkers in the benzyl groups. These CH2 units reduce positive charge delocalization to enhance σ-hole-anion interactions, while also enabling H-atoms from both the CH2 linkers and aromatic rings to cooperatively form multiple C─H⋯anion H─bonds. In further conjunction with the rigid benzene rings, they help create sufficient spatial voids to accommodate anion translocation, collectively facilitating and energizing the anion transport process. Among the series studied, those bearing methyl and tert-butyl substituents exhibit the highest transport activity via a channel mechanism, with a conductance value as high as 26.5 ± 0.8 pS. Furthermore, leveraging the cationic nature of the quaternary phosphonium center, this family of anion channels readily achieves targeted mitochondrial localization, demonstrating potent anticancer activity, with IC50 values ranging from 1.42 to 3.04 µM across three cancer cell lines (Gou et al. 2025).